Pathway figure: Review of the Current Impact of Inhibitors of Apoptosis Proteins and Their Repression in Cancer
Paper: A Review of the Current Impact of Inhibitors of Apoptosis Proteins and Their Repression in Cancer. Pierina Cetraro, et al. Cancers (Basel). 2022 Apr;14(7):1671. PMC8996962, F2
Possible Homo sapiens genes, matched automatically to the figure's text: TRADD, TRAF2, CD40, TRAF3
Possible Mus musculus genes, matched automatically to the figure's text: Tradd, Traf2, Cd40, Traf3

Caption: Participation of cIAPs in NF-κB classical and alternative pathways. E3 ligase activity from IAPs’ RING domain allow the addition of Ub residues onto proteins involved in these signaling cascades. In the classical pathway, cIAPs have a positive regulatory function while they exhibit negative regulation in the alternative pathway. Abbreviations: NF-κB (nuclear factor kappa-light-chain-enhancer of activated B cells), TNF-α (tumor necrosis factor-α), RIPK (Receptor-interacting serine/threonine-protein kinase), TRADD (TNF Receptor Associated Death Domain), TRAF (TNF Receptor Associated Factor), cIAP (cellular-Inhibitor of Apoptosis Protein), LUBAC (Linear Ubiquitination Assembly Complex), IKK (IκB Kinase), NIK (NF-κB-inducing kinase), Ub (ubiquitin).
